glc (ZFIN:ZDB-GENE-070117-2088)
GO-CAM causal activity model. Organism: Danio rerio.

Annotated activities:
- ZDB-GENE-070117-2088 acts causally upstream of or within ventricular system development [mutant phenotype: PMID 9007238]